Pathway figure: Transcriptional and physiological data revealed cold tolerance in a photo-thermo sensitive genic male sterile line Yu17S
Paper: Transcriptional and physiological data revealed cold tolerance in a photo-thermo sensitive genic male sterile line Yu17S. Xiaoxue Pan, et al. BMC Plant Biol. 2022;22:44. PMC8781465, F4

Caption: DEG-enrichment of the plant photosynthesis pathway by KEGG annotation. The key regulatory components in photosynthesis pathways are presented as their names (red, upregulated; green, downregulated). Gene IDs and fold changes in transcript abundance are indicated in Additional file Table S9
